Pathway: B6 vitamer degradation
Organism: Arabidopsis thaliana (Mouse-ear cress)

Class: Cofactor degradation

Sub-pathway: pyridoxal from pyridoxine (dehydrogenase route)
Step 1 of 1: Pyridoxal reductase, chloroplastic, gene PLR1 (At5g53580), UniProt Q56Y42, EC 1.1.1.65
  pyridoxine + NADP(+) = pyridoxal + NADPH + H(+) [RHEA:16129] PMID:21533842
  Location: Plastid, chloroplast
  Function: Catalyzes the reduction of pyridoxal (PL) with NADPH and oxidation of pyridoxine (PN) with NADP(+). Involved in the PLP salvage pathway.
